MNXR140405: reaction in the MetaNetX namespace

Reaction: L-gulono-1,4-lactone (MNXM1105120) + 2 an oxidized c-type cytochrome (MNXM230) = 3 H(+) (MNXM1) + L-ascorbate (MNXM727871) + 2 a reduced c-type cytochrome (MNXM731959)
Mass and charge balanced.
Compounds:
- L-gulono-1,4-lactone (MNXM1105120; chebi:17587), C6H10O6, charge 0, SMILES O=C1O[C@H]([C@@H](O)CO)[C@H](O)[C@@H]1O
- an oxidized c-type cytochrome (MNXM230; metacycM:Cytochromes-C-Oxidized), C34H32FeN4O4S2*2, charge -1, SMILES [*]SC(C)C1=C(C)C2=CC3=C(C(C)S[*])C(C)=C4C=C5C(C)=C(CCC(=O)[O-])C6=[N+]5[Fe-]5(N7C(=CC1=[N+]25)C(C)=C(CCC(=O)[O-])C7=C6)N43
- H(+) (MNXM1; mnx:PROTON), H, charge 1, SMILES [H+]
- L-ascorbate (MNXM727871; chebi:38290), C6H7O6, charge -1, SMILES O=C1O[C@H]([C@@H](O)CO)C([O-])=C1O
- a reduced c-type cytochrome (MNXM731959; metacycM:Cytochromes-C-Reduced), C34H32FeN4O4S2*2, charge -2, SMILES [*]SC(C)C1=C(C)C2=CC3=C(C(C)S[*])C(C)=C4C=C5C(C)=C(CCC(=O)[O-])C6=[N+]5[Fe-2]5(N7C(=CC1=[N+]25)C(C)=C(CCC(=O)[O-])C7=C6)N43
EC numbers: 1.3.2.M1

The same reaction in each source database:
- MetaCyc RXN-14395: L-gulono-1,4-lactone + 2 an oxidized c-type cytochrome => L-ascorbate + 2 a reduced c-type cytochrome + 3 H+
